Cobalamin regulon
Cyanothece sp. PCC 8801, RegPrecise 3

Biological process: Cobalamin biosynthesis
Effector: Adenosylcobalamin
Regulator family: RF00174
Regulog: Cobalamin - Cyanobacteria
Regulator type: RNA regulatory element
Size: 1 genes in 1 operons
Method: comparative genomics reconstruction; positions are relative to the first gene's start codon

Regulated operons:
- hupE. Element: ATTATACCGAGGCTA... at -189 (score 60). Genes: hupE (PCC8801_2095): HupE-UreJ family cobalt transporter.
